aminopeptidase
KEGG ortholog K08326
Symbol: ypdF
EC: 3.4.11.-

## Functional classification
  KEGG Orthology (KO) > Brite Hierarchies > Protein families: metabolism > Peptidases and inhibitors
  Peptidases and inhibitors > Metallo peptidases > Family M24

## Genes in model organisms
  Escherichia coli K-12 MG1655: ypdF

## Cross-references
  COG: COG0006

## References
  Zheng Y et al. Characterization of two new aminopeptidases in Escherichia coli. J Bacteriol 187:3671-7 (2005) PMID:15901689
